Ortholog: 3''-deamino-3''-oxonicotianamine reductase
KEGG ortholog K22374
Symbol: DMAS1
EC: 1.1.1.285

Reactions catalysed
- 2'-Deoxymugineic acid + NAD+ <=> 3''-Deamino-3''-oxonicotianamine + NADH + H+ (R07141)
- 2'-Deoxymugineic acid + NADP+ <=> 3''-Deamino-3''-oxonicotianamine + NADPH + H+ (R07142)

Pathways
- Biosynthesis of various plant secondary metabolites (map00999)
- Metabolic pathways (map01100)
- Biosynthesis of secondary metabolites (map01110)

Modules
- Mugineic acid biosynthesis, methionine => 3-epihydroxymugineic acid (M00953)

Functional classification
- Enzymes > 1. Oxidoreductases > 1.1  Acting on the CH-OH group of donors > 1.1.1  With NAD+ or NADP+ as acceptor > 1.1.1.285  3''-deamino-3''-oxonicotianamine reductase

Genes in model organisms
- Arabidopsis thaliana (thale cress): AT1G59950, AT1G59960
- Oryza sativa japonica (Japanese rice): 4332187, 4335054, 4335974, OJ1014H12.13, OJ1014H12.12, 4347980, 4347981

Cross-references
- GO: 0033707

References
- Bashir K et al. Cloning and characterization of deoxymugineic acid synthase genes from graminaceous plants. J Biol Chem 281:32395-402 (2006) doi:10.1074/jbc.M604133200
